3-deoxy-D-manno-octulosonate cytidylyltransferase 	 (3-deoxy-manno-octulosonate cytidylyltransferase, kdsB, UniProt B7V149)

Organism: Pseudomonas aeruginosa LESB58
EC: 2.7.7.38

Reactions catalysed:
3-deoxy-D-manno-octulosonate + Cytidine triphosphate => Pyrophosphate + CMP-3-deoxy-α-D-manno-octulosonate 	

Function:
Activates KDO (a required 8-carbon sugar) for incorporation into bacterial lipopolysaccharide in Gram-negative bacteria.